Kinetic measurements of one enzymatic reaction
Methanocaldococcus jannaschii: O-phospho-L-serine---tRNA ligase (EC 6.1.1.27), sepS (Q59054). Source: Aminoacylation of tRNA with phosphoserine for synthesis of cysteinyl-tRNA(Cys) (PMID 18425141).
  - forward direction; rate law Michaelis-Menten; recombinant; pH 6, 60 °C; kcat/Km(tRNA(Cys)) 6e+04 ± 1e+04 M^-1 s^-1, concentration(ATP) 0.01 M, Km(tRNA(Cys)) 1.1e-06 ± 2e-07 M, concentration(O-Phospho-L-serine) 0.0002 M, kcat 0.07 ± 0.01 s^-1
  - forward direction; rate law Michaelis-Menten; recombinant; pH 6, 60 °C; concentration(ATP) 0.01 M, Km(tRNA(Cys)) 7e-07 ± 2e-07 M, concentration(O-Phospho-L-serine) 0.0002 M, kcat 1 ± 0.2 s^-1, kcat/Km(tRNA(Cys)) 1.4e+06 ± 5e+05 M^-1 s^-1
  - forward direction; rate law Michaelis-Menten; recombinant; pH 6, 60 °C; concentration(O-Phospho-L-serine) 0.0002 M, kcat 0.24 ± 0.04 s^-1, concentration(ATP) 0.01 M, Km(tRNA(Cys)) 9.7e-07 ± 1e-08 M, kcat/Km(tRNA(Cys)) 2.5e+05 ± 4e+04 M^-1 s^-1
  - forward direction; rate law Michaelis-Menten; recombinant; pH 6, 60 °C; concentration(O-Phospho-L-serine) 0.0002 M, Km(tRNA(Cys)) 1.3e-06 ± 3e-07 M, concentration(ATP) 0.01 M, kcat/Km(tRNA(Cys)) 8000 ± 2000 M^-1 s^-1, kcat 0.01 ± 0.001 s^-1
  - forward direction; rate law Michaelis-Menten; recombinant; pH 6, 60 °C; Km(tRNA(Cys)) 7e-06 ± 4e-07 M, kcat/Km(tRNA(Cys)) 1.4e+04 ± 2000 M^-1 s^-1, concentration(ATP) 0.01 M, concentration(O-Phospho-L-serine) 0.0002 M, kcat 0.1 ± 0.02 s^-1
  - forward direction; rate law Michaelis-Menten; recombinant; pH 6, 60 °C; concentration(ATP) 0.01 M, kcat/Km(tRNA(Cys)) 4000 ± 1000 M^-1 s^-1, concentration(O-Phospho-L-serine) 0.0002 M, Km(tRNA(Cys)) 1.9e-05 ± 5e-06 M, kcat 0.08 ± 0.01 s^-1
  - forward direction; rate law Michaelis-Menten; recombinant; pH 6, 60 °C; kcat 0.17 ± 0.01 s^-1, concentration(O-Phospho-L-serine) 0.0002 M, kcat/Km(tRNA(Cys)) 8000 ± 1000 M^-1 s^-1, concentration(ATP) 0.01 M, Km(tRNA(Cys)) 2.2e-05 ± 2e-06 M
  - forward direction; rate law Michaelis-Menten; recombinant; pH 6, 60 °C; kcat/Km(tRNA(Cys)) 1e+04 ± 1000 M^-1 s^-1, Km(tRNA(Cys)) 1.14e-05 ± 7e-07 M, concentration(ATP) 0.01 M, kcat 0.11 ± 0.01 s^-1, concentration(O-Phospho-L-serine) 0.0002 M
  - forward direction; rate law Michaelis-Menten; recombinant; pH 6, 60 °C; kcat/Km(tRNA(Cys)) 1.4e+04 ± 4000 M^-1 s^-1, kcat 0.04 ± 0.01 s^-1, Km(tRNA(Cys)) 2.9e-06 ± 2e-07 M, concentration(O-Phospho-L-serine) 0.0002 M, concentration(ATP) 0.01 M
  - forward direction; rate law Michaelis-Menten; recombinant; pH 6, 60 °C; kcat/Km(tRNA(Cys)) 5e+04 ± 1e+04 M^-1 s^-1, kcat 0.17 ± 0.03 s^-1, Km(tRNA(Cys)) 3.7e-06 ± 8e-07 M, concentration(O-Phospho-L-serine) 0.0002 M, concentration(ATP) 0.01 M
  - forward direction; recombinant; pH 6, 60 °C; Kd(O-Phospho-L-seryl-tRNA(Cys)) 1.2e-07 ± 3e-08 M, concentration(O-Phospho-L-serine) 0.0002 M, rate const. 0.89 s^-1, Vmax 6e-10 M s^-1, kcat 0.23 s^-1, concentration(ATP) 0.01 M, concentration(unknown compound) 2.5e-07 M, concentration(tRNA(Cys)) 7.5e-06 M
  - forward direction
Methanocaldococcus jannaschii: O-phospho-L-serine---tRNA ligase (EC 6.1.1.27), pscS (Q59072), sepS (Q59054). Source: Aminoacylation of tRNA with phosphoserine for synthesis of cysteinyl-tRNA(Cys) (PMID 18425141).
  - forward direction; activated by SepCysS; recombinant; pH 6, 60 °C; concentration(tRNA(Cys)) 7.5e-06 M, Vmax 1.1e-09 M s^-1, concentration(unknown compound) 2.5e-07 M, concentration(ATP) 0.01 M, rate const. 0.81 s^-1, concentration(O-Phospho-L-serine) 0.0002 M, kcat 0.41 s^-1, concentration(SepCysS) 3.12e-06 M

Reaction: ATP + O-Phospho-L-serine + tRNA(Cys) <-> Diphosphate + AMP + O-Phospho-L-seryl-tRNA(Cys) (SABIO-RK)